Polypeptide chain elongation in Staphylococcus aureus (strain bovine RF122 / ET3-1)

Class: Protein biosynthesis

Member: Elongation factor P, gene efp (SAB1401c), UniProt Q2YT00
  Location: Cytoplasm
  Function: Involved in peptide bond synthesis. Stimulates efficient translation and peptide-bond synthesis on native or reconstituted 70S ribosomes in vitro. Probably functions indirectly by altering the affinity of the ribosome for aminoacyl-tRNA, thus increasing their reactivity as acceptors for peptidyl transferase.
  Evidence for the pathway: by sequence model
